FRMD1 (Homo sapiens): relations recorded in Comparative Toxicogenomics Database

FRMD1 is affected by Aflatoxin B2 alpha [PMID 30157460]; Arsenic [PMID 36861143]; N(alpha)-methyl-L-tryptophan [PMID 31054353]; Resveratrol [PMID 23557933]; S-(1,2-dichlorovinyl)-L-cysteine [PMID 35811015]; aflatoxin B1 [PMID 30157460]; benzo[a]pyrene [PMID 27901495]; bisphenol F [PMID 31601247]; ethylparaben [PMID 37690743]; iron dichloride [PMID 35984750]; lipopolysaccharide [PMID 35811015].